ET‐1/ET‐B receptor‐mediated PKC/ERK/Rho‐GTP signaling and STAT3‐driven reactive astrocytes activation in TBI
Pathological Roles of Astrocytes in Traumatic Brain Injury. Di Wu, et al. CNS Neurosci Ther. 2026 Apr;32(4). PMC13070886, F1

Mechanism of ET‐1/ET‐B receptor‐mediated PKC/ERK/Rho‐GTP signaling and STAT3‐driven reactive astrocytes activation in TBI. TBI stimulates microvascular endothelial cells to secrete ET‐1, which acts on the ET‐B receptor (which also involves the ET‐A receptor) in resting astrocytes. Activation of the ET‐B receptor leads to an increase in the level of intracellular Ca2+ and the subsequent activation of PKC and then ERK and Rho‐GTP. Together, these signaling transmissions lead to gene activation to drive the transformation of resting astrocytes to reactive astrocytes through pathways such as the STAT3 pathway, triggering cytoskeletal collapse. Furthermore, reactive astrocytes maintain or enhance their own activation state through an ET‐1‐mediated autocrine mechanism of propagating a continuous activation cycle
